Possible Homo sapiens genes, matched automatically to the figure's text: SMAD4, SUMO2, SUMO3, CTNNB1, SENP1, SENP6, SUMO4, HDAC2
Possible Mus musculus genes, matched automatically to the figure's text: Smad4, Sumo2, Sumo3, Ctnnb1, Senp1, Hif1a, Senp6, Hdac2

Caption: Mechanisms of SUMOylation and deSUMOylation by transcription factors in renal fibrosis and therapeutic targets of natural products against renal fibrosis via SUMOylation. Mechanisms of SUMOylation and deSUMOylation by transcription factors in renal fibrosis are including TGF-β/Smad signaling, HIF-1α signaling, p53 pathway, ER/ERK pathway, NF-κB signaling, and β-catenin pathway. Smad4 is SUMOylated by SUMO1 and SUMO2/3. HIF-1α is SUMOylated by SUMO1. P53 is SUMOylated by SUMO1 and SUMO2/3, and also is upregulate by HDAC2 and COX-2 SUMOylated by SUMO1. ER/ERK is SUMOylated by SUMO2/3. NF-κBp65 is SUMOylated by SUMO1, SUMO2/3 and SUMO4, and also is upregulate by NEMO SUMOylated by SUMO2/3. PPARγ activated by SUMO ligase E3 could inhibit NF-κB signaling. β-catenin is SUMOylated by SUMO1. SNEP1 deSUMOylates HIF-1α and p53. Additionally, SNEP6 deSUMOylates NEMO. Ginkgolic acid promotes the expression of Smad4 by upregulating SUMO1, while inhibits the expression of p53 by downregulating SUMO2/3. Astragaloside IV promotes the expression of HIF-1α by upregulating SUMO1 and downregulating SENP1. Gallic acid also promotes the expression of HIF-1α by downregulating SENP1. Resveratrol induces SUMOylated COX-2 by SUMO1, thus enhancing the expression of p53. In addition, Resveratrol inhibits the expression of β-catenin by downregulating SUMO1. Puerarin activates ER/ERK pathway by upregulating SUMO2/3. Ginsenoside Rg3 inhibits NF-κB by upregulating PPARγ via activating E3.
Paper: Natural Products Against Renal Fibrosis via Modulation of SUMOylation. Peng Liu, et al. Front Pharmacol. 2022;13:800810. PMC8931477, F1
Pathway figure: Natural Products Against Renal Fibrosis via Modulation of SUMOylation
